Occurrence, renal proximal tubular necrosis leads to Increased, Kidney Failure
Key event relationship 3766, AOP-Wiki
Upstream event: Occurrence, renal proximal tubular necrosis
Downstream event: Increased, Kidney Failure

Part of:
- DNA adduct formation leading to kidney failure (AOP 472)